Relations of Homo sapiens UPB1 in KEGG, through Pathway Commons
The pairs below are inferred automatically from reactions and complexes. Any citations are for those, not for the pair itself.

UPB1 catalyses a step that follows the step catalysed by DDO; GMPR; GMPR2; KYAT3; NIT2.
UPB1 catalyses a step that precedes the step catalysed by GLDC.